A drug group

Class:
  Transporter inhibitor
  DG01622  ABCB1 inhibitor

This drug group is Elobixibat.
KEGG drug group DG01924

Members:
  D10796  Elobixibat (USAN/INN)
  D10795  Elobixibat hydrate (JAN)  <JP>

Comment:
  ATC code: A06AX09
